Organism: Homo sapiens
Source: UniProt family, family

Members (3):
RTN4R, RTN4RL1, RTN4RL2

Category: Nogo receptor